# FBXL13
Organism: Homo sapiens
Identifier: Q8NEE6
Protein name: F-box and leucine-rich repeat protein 13

Regulation collected from pathway and interaction resources:
1. AR (Androgen receptor) regulates transcription of FBXL13 [HTRIdb; PMID 20610535]

Intercellular roles and location: intracellular